Possible Homo sapiens genes, matched automatically to the figure's text: SAT1, FAS, CSAD, HDC
Possible Mus musculus genes, matched automatically to the figure's text: Sat1, fa, Fas, Csad, Hdc

Caption: Visualization of metabolome data on the energy metabolic pathway map. (A) Accumulation of TCA cycle metabolites, taurine consumption, spermidine consumption, accumulation of polyol pathway metabolites, and accumulation of purine metabolism pathway metabolites can be recognized in db/db compared with db/m mice. (B) The alternations of long-chain saturated and polyunsaturated fatty acids are presented. The brown ellipses represent rate-limiting enzymes that regulate specific metabolic pathways. G-6-P, glucose-6-phosphate; PEP, phosphoenolpyruvate; 2-OG, oxoglutarate; IMP, inosinic acid; XMP, xanthylic acid; dGDP, 2'-deoxyguanosine 5'-diphosphate; dADP, 2'-deoxyadenosine 5'-diphosphate; L-Gln, L-glutamine; L-Glu, L-glutamate; GSH, glutathione; Cys, cysteine; L-Arg, L-arginine; Orn, ornithine; HDC, histidine decarboxylase; CPT1, carnitine O-palmitoyl-transferase 1; FAS, fatty acid synthase; SAT1, Spermidine/spermine N1-acetyl transferase 1; and CSAD, sulfinoalanine decarboxylase.
Paper: In situ Metabolomics of Metabolic Reprogramming Involved in a Mouse Model of Type 2 Diabetic Kidney Disease. Bai Linnan, et al. Front Physiol. 2021;12:779683. PMC8670437, F7
Pathway figure: In situ Metabolomics of Metabolic Reprogramming Involved in a Mouse Model of Type 2 Diabetic Kidney Disease
